An enzyme

Name of this enzyme: Transferred to 3.4.22.2
EC 3.4.4.10
Class: Hydrolases > Acting on peptide bonds (peptidases) > Peptidyl peptide hydrolases (deleted sub-subclass)

Comment
  Transferred entry: papain. Now EC 3.4.22.2, papain

History
  EC 3.4.4.10 created 1961, deleted 1972
